A drug

Properties:
* Formula: C25H34O6
* Exact mass: 430.2355
* Mol weight: 430.53

Efficacy:
* Antineoplastic

Diseases:
* Actinic keratosis

Name of this drug: Ingenol mebutate (USAN)
KEGG drug D09393
Also called: Picato (TN)

Classification:
* Anatomical Therapeutic Chemical (ATC) classification > D DERMATOLOGICALS > D06 ANTIBIOTICS AND CHEMOTHERAPEUTICS FOR DERMATOLOGICAL USE > D06B CHEMOTHERAPEUTICS FOR TOPICAL USE > D06BX Other chemotherapeutics > D06BX02 Ingenol mebutate
* USP drug classification > Dermatological Agents > Dermatological Agents, Other > Warts and Actinic Keratosis Agents > Ingenol mebutate
* New drug approvals in the USA [br08319.html] > New molecular entities and new therapeutic biological products
* New drug approvals in Europe [br08329.html] > European public assessment reports (EPAR) authorised medicine
* New drug approvals in the USA, Europe and Japan [br08328.html] > Approval dates by FDA, EMA and PMDA

Comment:
* Ingenol derivative
* Treatment of actinic keratosis
* ATC code: D06BX02
* Chemical structure group: DG02915

Cross-references:
* CAS: 75567-37-2
* PubChem: 96026073
* ChEBI: 228675 66913
* PDB-CCD: WUD[PDBj]
* LigandBox: D09393
